tetrachloroguaiacol
Homo sapiens, Comparative Toxicogenomics Database, MeSH C434652

Tetrachloroguaiacol results in increased activity of protein:
- CASP3 (PMID 19766705)
